MNXR163214: UDP glucosyltransferase diacylglycerol

Reaction: Diglucosyl 1 2 diacylglycerol + 100 UDP = Monoglucosyl 1 2 diacylglycerol + 100 UDP-alpha-D-glucose
Not balanced or not checked.

The same reaction in each source database:
- BiGG UGT2_LLA (UDP glucosyltransferase diacylglycerol): H+ + UDP C9H11N2O12P2 + 0.01 Diglucosyl 1 2 diacylglycerol = UDPglucose + 0.01 Monoglucosyl 1 2 diacylglycerol
